# lysophospholipase I
KEGG ortholog K06128
Symbol: LYPLA1
EC: 3.1.1.5

[Reactions catalysed]
* 1-Acyl-sn-glycero-3-phosphocholine + H2O <=> sn-Glycero-3-phosphocholine + Fatty acid (R02746)
* 1-Acyl-sn-glycero-3-phosphoethanolamine + H2O <=> Fatty acid + sn-Glycero-3-phosphoethanolamine (R03416)

[Pathways]
* Glycerophospholipid metabolism (map00564)
* Choline metabolism in cancer (map05231)

[Functional classification]
* Enzymes > 3. Hydrolases > 3.1  Acting on ester bonds > 3.1.1  Carboxylic-ester hydrolases > 3.1.1.5  lysophospholipase

[Genes in model organisms]
* Homo sapiens (human): LYPLA1
* Mus musculus (house mouse): Lypla1
* Rattus norvegicus (rat): Lypla1
* Danio rerio (zebrafish): lypla1

[Cross-references]
* GO: 0004622

[References]
* Wang A et al. Cloning, expression, and catalytic mechanism of murine lysophospholipase I. J Biol Chem 272:12723-9 (1997) PMID:9139730
